Caption: Evidence for epigenetic regulation of sex changes. (A) In some cases, epigenetic changes have been found to be associated with epigenetic changes. This is for example the case for monoecious cucumbers (Cucumis sativus), in which high temperature and long‐day treatments induce gain in DNA methylation at flowering and phytohormone‐pathway‐related genes, resulting in lower female/male flower ratios (Lai et al., 2018). We speculate that environmental changes can induce epigenetic changes and changes in the activity of phytohormone‐related genes, eventually leading to sex changes. It is however not clear whether such effect is direct, and/or whether there is a cause–consequence or an interactive effect between epigenetic changes and changes in phytohormone‐pathway‐related genes. (B) Sex changes sometimes occur in hotspots of labile branches, such as in female individuals of Populus trichocarpa, which under natural conditions can display hotspots of inflorescences with both male and hermaphrodite flowers (Stettler, 1971). This evidence suggests that the altered sexual phenotype is mitotically inherited from a progenitor cell displaying this phenotype, which easily can be explained by the mitotic stability of epigenetic modifications. (C) Removal of DNA methylation can induce changes from males to individuals with intermediate sex expression in Silene latifolia and Diospyros lotus (Janoušek et al., 1996; Akagi et al., 2016). In S. latifolia, removal of DNA methylation likely repressed the expression of the female‐suppressing gene in males (not shown in the figure). For D. lotus, we suggest that the removal of DNA methylation induces the activation of a feminizing flowering gene and/or phytohormone‐related genes
Paper: Reversibility of sex changes in the plant kingdom: more important than we thought?. Iris Sammarco, et al. Biol Rev Camb Philos Soc. 2025 Jun 01;100(6). PMC12586303, F2
Pathway figure: Evidence for epigenetic regulation of sex changes
